MNXR196737: reaction in the MetaNetX namespace

Reaction: 3,5,7-trioxododecanoyl-CoA = 4-hydroxy-6-(2-oxoheptyl)pyran-2-one + CoA
Mass and charge balanced.
Compounds:
- 3,5,7-trioxododecanoyl-CoA (MNXM1372580; chebi:66957), C33H48N7O20P3S, charge -4, SMILES CCCCCC(=O)CC(=O)CC(=O)CC(=O)SCCNC(=O)CCNC(=O)[C@H](O)C(C)(C)COP(=O)([O-])OP(=O)([O-])OC[C@H]1O[C@@H](N2C=NC3=C2N=CN=C3N)[C@H](O)[C@@H]1OP(=O)([O-])[O-]
- 4-hydroxy-6-(2-oxoheptyl)pyran-2-one (MNXM22027; chebi:66959), C12H16O4, charge 0, SMILES CCCCCC(=O)CC1=CC(O)=CC(=O)O1
- CoA (MNXM727276; chebi:57287), C21H32N7O16P3S, charge -4, SMILES CC(C)(COP(=O)([O-])OP(=O)([O-])OC[C@H]1O[C@@H](N2C=NC3=C2N=CN=C3N)[C@H](O)[C@@H]1OP(=O)([O-])[O-])[C@@H](O)C(=O)NCCC(=O)NCCS
EC numbers: 4.4.1

The same reaction in each source database:
- MetaCyc RXN-13665: 3,5,7-trioxododecanoyl-CoA => tetraketide 2-pyrone + coenzyme A + H+
